MCRS1 (microspherule protein 1)
Signalling relations curated in SPIKE. Organism: Homo sapiens.

Member of: INO80 (complex)
Interacts with: ACTL6A (Y2H) [PMID 17145710]; MED4 (IP) [PMID 16189514]; INO80 (Y2H) [PMID 17145710]; UPF3B (Y2H) [PMID 15231747]; INO80E (Y2H) [PMID 17145710]; PHC2 (IP) [PMID 16189514, 16713569]; INO80B (Y2H) [PMID 17145710]; PIP5K1B (Y2H) [PMID 17145710, 17353931]; PRKAR1A (Y2H) [PMID 17145710, 17353931]; UBR4 (IP) [PMID 17353931]; WASHC3 (Y2H) [PMID 16189514]; RUVBL1 (Y2H) [PMID 17145710]; MAGEA11 (IP) [PMID 16189514]; UBR5 (Y2H) [PMID 17145710, 17353931]; CSNK2B (Y2H) [PMID 17145710, 17353931]; GPBP1 (Y2H) [PMID 19060904]; PBX2 (IP) [PMID 14667819, 16189514]; CCDC85B (Y2H) [PMID 16189514]; SLC38A3 (Y2H) [PMID 14667819]; RUVBL2 (Y2H) [PMID 17145710]; PROKR1 (IP) [PMID 17353931]; TRIM37 (IP) [PMID 16189514, 16713569]; DVL2 (IP) [PMID 16189514, 16713569]; ACTR8 (Y2H) [PMID 17145710]; ITSN2 (Y2H) [PMID 17145710, 17353931]
Interacts with: CSNK2A1 (Y2H) [PMID 17145710, 17353931]; RNF213 (IP) [PMID 17353931]; FXR2 (IP) [PMID 16189514, 16713569]; CEP44 (IP) [PMID 16189514]; EIF6 (Y2H) [PMID 17145710, 17353931]; WBP11 (IP) [PMID 16189514, 16713569]; DAXX (Y2H) [PMID 11948183, 17145710]; LSM6 (IP) [PMID 16189514]; RALYL (Y2H) [PMID 16189514]